HPT1 (SGD:S000002807)
Organism: Saccharomyces cerevisiae S288C
Type: Gene Ontology causal activity model

Annotated activities:
- HPT1 has hypoxanthine phosphoribosyltransferase activity [direct assay: PMID 6170313]
- HPT1 acts in GMP salvage [mutant phenotype: PMID 20980241]
- HPT1 acts in IMP salvage [direct assay: PMID 3546595]
Other statements:
- HPT1 (located in cytoplasm) [high throughput direct assay: PMID 14562095]
- HPT1 (located in nucleus) [high throughput direct assay: PMID 14562095]